Pathway figure: Extracellular vesicles activate a CD36 dependent signaling pathway to inhibit microvascular endothelial cell migration and tube formation
Paper: Extracellular vesicles activate a CD36 dependent signaling pathway to inhibit microvascular endothelial cell migration and tube formation. Devi Prasadh Ramakrishnan, et al. Arterioscler Thromb Vasc Biol. ;36(3):534-544. PMC4767682, F6
Text mining of the figure suggests these Mus musculus genes: Ps, Cd36, Fyn

Caption: Extracellular vesicles induce ROS in EC in a CD36 and phosphatidylserine-dependent manner via Fyn kinase and NADPH oxidase leading to inhibition of endothelial cell migration and tube formation.
